Chorismate biosynthesis in Cronobacter sakazakii (strain ATCC BAA-894) (Enterobacter sakazakii)

Class: Metabolic intermediate biosynthesis

Sub-pathway: chorismate from D-erythrose 4-phosphate and phosphoenolpyruvate
Step 2 of 7: 3-dehydroquinate synthase, gene aroB (ESA_04352), UniProt A7MKL4, EC 4.2.3.4
  7-phospho-2-dehydro-3-deoxy-D-arabino-heptonate = 3-dehydroquinate + phosphate [RHEA:21968]
  Cofactors: Co(2+), Zn(2+), NAD(+)
  Location: Cytoplasm
  Function: Catalyzes the conversion of 3-deoxy-D-arabino-heptulosonate 7-phosphate (DAHP) to dehydroquinate (DHQ).
  Evidence for the pathway: by sequence model
Step 4 of 7: Shikimate dehydrogenase (NADP(+)), gene aroE (ESA_00044), UniProt A7MPE1, EC 1.1.1.25
  shikimate + NADP(+) = 3-dehydroshikimate + NADPH + H(+) [RHEA:17737]
  Evidence for the pathway: by sequence model
Step 5 of 7: Shikimate kinase 2, gene aroL (ESA_02914), UniProt A7MLV5, EC 2.7.1.71
  shikimate + ATP = 3-phosphoshikimate + ADP + H(+) [RHEA:13121]
  Cofactors: Mg(2+)
  Location: Cytoplasm
  Evidence for the pathway: by sequence model
Step 6 of 7: 3-phosphoshikimate 1-carboxyvinyltransferase, gene aroA (ESA_02436), UniProt A7MES7, EC 2.5.1.19
  3-phosphoshikimate + phosphoenolpyruvate => 5-O-(1-carboxyvinyl)-3-phosphoshikimate + phosphate [RHEA:21256]
  Location: Cytoplasm
  Function: Catalyzes the transfer of the enolpyruvyl moiety of phosphoenolpyruvate (PEP) to the 5-hydroxyl of shikimate-3-phosphate (S3P) to produce enolpyruvyl shikimate-3-phosphate and inorganic phosphate.
  Evidence for the pathway: by sequence model
Step 7 of 7: Chorismate synthase, gene aroC (ESA_00886), UniProt A7MH70, EC 4.2.3.5
  5-O-(1-carboxyvinyl)-3-phosphoshikimate = chorismate + phosphate [RHEA:21020]
  Cofactors: FMNH2
  Evidence for the pathway: by sequence model
